# ERG (ETS transcription factor ERG)

Organism: Homo sapiens
Source: PhosphoSitePlus regulatory sites

Modified sites with a known effect (11):
- S37 phosphorylation: KTEMTASsSSDYGQT | function: protein degradation; molecular association, regulation; ubiquitination | process: cell motility, inhibited | protein binding: SPOP (induced) | PMID 26344095; 26344096
- S38 phosphorylation: TEMTASSsSDYGQTS | function: protein degradation; molecular association, regulation | process: cell motility, inhibited | protein binding: SPOP (induced) | PMID 26344095
- S39 phosphorylation: EMTASSSsDYGQTSK | function: protein degradation; molecular association, regulation | process: cell motility, inhibited | protein binding: SPOP (induced) | PMID 26344095
- S81 phosphorylation: QVNGSRNsPDECSVA | process: transcription, induced | PMID 23918819
- K89 acetylation: PDECSVAkGGKMVGS | function: molecular association, regulation | process: carcinogenesis, induced; transcription, induced | protein binding: BRD4 (induced) | PMID 27223260
- K92 acetylation: CSVAKGGkMVGSPDT | function: molecular association, regulation | process: carcinogenesis, induced; transcription, induced | protein binding: BRD4 (induced) | PMID 27223260
- S96 phosphorylation: KGGKMVGsPDTVGMN | function: molecular association, regulation | process: carcinogenesis, induced; cell motility, induced; transcription, induced | protein binding: PRRC2C iso2 (disrupted) | PMID 28887309; 33554122
- T180 phosphorylation: KDDFQRLtPSYNADI | domain SAM_PNT | function: protein degradation; molecular association, regulation; ubiquitination | process: carcinogenesis, inhibited; cell growth, inhibited; transcription, inhibited | protein binding: FBXW7 (induced) | PMID 32871104
- Y183 phosphorylation: FQRLTPSyNADILLS | domain SAM_PNT | function: protein degradation; molecular association, regulation; ubiquitination; phosphorylation | process: carcinogenesis, inhibited; cell growth, inhibited; transcription, inhibited | protein binding: FBXW7 (induced) | PMID 32871104
- S215 phosphorylation: VDKALQNsPRLMHAR | function: protein conformation | process: cell motility, induced; transcription, induced | note: S215 and the FXFP motif required to promote prostate cell migration and activate target genes | PMID 23918819; 25885538; 28887309
- K355 methylation: ARRWGERkSKPNMNY | domain Ets | function: activity, induced; molecular association, regulation; protein conformation | process: carcinogenesis, induced; cell growth, induced; transcription, induced | other binding: DNA (induced) | PMID 34230470

Protein type: DNA-binding; Oncoprotein; Transcription factor
UniProt: P11308
